Relations of Homo sapiens HADHA in PhosphoSitePlus, through Pathway Commons

HADHA has its phosphorylation controlled by JAK1 [PMID 25814448, 37424790].